Text mining of the figure suggests these Homo sapiens genes: ATG13, ULK1, ULK2, ATG14, UVRAG, AMBRA1, ATG7, ATG3, ATG12, ATG5, ATG10

Caption: Biological function and molecular mechanism of autophagy pathway. Autophagy has been initiated by the formation of pre-autophagosome structure via the action of several proteins. PI3K-AKT and mammalian target of rapamycin (mTOR) have been influenced to initiate pre-autophagosome assembly via association of ULK1/VPS34/Beclin-1 complex. Additionally, Atg5/Atg12/Atg16 and Atg12/Atg5/LC3 complexes are involved to create phagophore nucleation and macromolecules accumulation which has been elongated as well as bind to autophagosome formation. Lysosome binds mature autophagosome by the help of ESCRT/SNARE/Rab7 protein complex, resulting in autolysosome formation. Finally, autolysosomes have been abolished by acid hydrolases resulting in the release of recycling metabolites as well as nutrients.
Paper: p53 Modulation of Autophagy Signaling in Cancer Therapies: Perspectives Mechanism and Therapeutic Targets. Md Ataur Rahman, et al. Front Cell Dev Biol. 2022;10:761080. PMC8827382, F2
Pathway figure: p53 Modulation of Autophagy Signaling in Cancer Therapies: Perspectives Mechanism and Therapeutic Targets
